Regulon: TrpR regulon
Organism: Psychromonas sp. CNPT3
Source: RegPrecise 3
Regulator type: Transcription factor
Regulation mode: repressor
Size: 2 genes in 1 operons
Method: comparative genomics reconstruction; positions are relative to the first gene's start codon
Biological process: Tryptophan biosynthesis
Effector: Tryptophan
Regulator family: TrpR
Regulator locus tag: PCNPT3_05849
Regulog: TrpR - Psychromonadaceae/Aeromonadales

Regulated operons:
Operon trpR-mtr
  Site: TGTACTGCTGTACTGTTACG at -51 (score 5.5)
  trpR (PCNPT3_05849): Trp operon repressor
  mtr (PCNPT3_05844): Tryptophan-specific transport protein
